CCNF (cyclin F)
Homo sapiens, PhosphoSitePlus regulatory sites

Protein type: Cell cycle regulation; UBIQUITIN LIGASE; Ubiquitin ligase
UniProt: P41002

Modified sites with a known effect (3):
- T31 phosphorylation: RRRPRNLtILSLPED | function: protein stabilization | process: cell cycle regulation | note: cell-cycle progression | PMID 28954236
- S577 phosphorylation: TKRKRENsLQEDRGS | function: protein stabilization | process: cell cycle regulation | note: cell-cycle progression | PMID 28954236
- S621 phosphorylation: GYEGDQEsEGEKEGD | function: activity, inhibited | note: regulation the E3 ligase activity of cyclin F | PMID 29021214
